OptFlux repository model iMG746: Central Metabolism
Organism: an organism that the file does not name
56 reactions and 78 genes.

- trans-Aconitate + S-Adenosyl-L-methionine -> E-3-carboxy-2-pentenedioate-6-methyl-ester + S-Adenosyl-L-homocysteine in the cytoplasm. Trans aconitate methyltransferase (EC 2.1.1.144), encoded by Mbar_A2906.
- Acetyl-phosphate + H2O -> Acetate + H + Phosphate in the cytoplasm. acylphosphatase 2 (EC 3.6.1.7), encoded by Mbar_A3282.
- Formaldehyde + H2O + Nicotinamide-adenine-dinucleotide -> Formate + 2 H + Nicotinamide-adenine-dinucleotide--reduced in the cytoplasm. aldehyde dehydrogenase formaldehyde NAD (EC 1.2.1.46), encoded by Mbar_A0774 and Mbar_A0775.
- L-Malate + Nicotinamide-adenine-dinucleotide <-> CO2 + Nicotinamide-adenine-dinucleotide--reduced + Pyruvate in the cytoplasm. malic enzyme (EC 1.1.1.38, 1.1.1.39), encoded by Mbar_A3045.
- H2O + 2 Nicotinamide-adenine-dinucleotide + UDPglucose <-> 3 H + 2 Nicotinamide-adenine-dinucleotide--reduced + UDP-D-glucuronate in the cytoplasm. UDPglucose 6 dehydrogenase, encoded by Mbar_A1120 or Mbar_A1119.
- Glycolaldehyde + H2O + Nicotinamide-adenine-dinucleotide <-> Glycolate + 2 H + Nicotinamide-adenine-dinucleotide--reduced in the cytoplasm. Glycolaldehyde dehydrogenase, encoded by Mbar_A2387.
- Coenzyme-A + 2 ferredoxin-oxidized-24Fe-4S + Pyruvate <-> Acetyl-CoA + CO2 + 2 ferredoxin-reduced-24Fe-4S + H in the cytoplasm. pyruvate synthase, encoded by Mbar_A1002 and Mbar_A1000 and Mbar_A1001 and (Mbar_A3180 or Mbar_A0999).
- 2-Oxobutanoate + Coenzyme-A + 2 ferredoxin-oxidized-24Fe-4S <-> CO2 + 2 ferredoxin-reduced-24Fe-4S + H + Propanoyl-CoA in the cytoplasm. pyruvate synthase, encoded by Mbar_A1002 and Mbar_A1000 and Mbar_A1001 and (Mbar_A3180 or Mbar_A0999).
- 3-Methyl-2-oxobutanoate + Coenzyme-A + 2 ferredoxin-oxidized-24Fe-4S <-> CO2 + 2 ferredoxin-reduced-24Fe-4S + H + Isobutyryl-CoA in the cytoplasm. 2 oxoisovalerate ferredoxin reductase, encoded by Mbar_A2175 and Mbar_A2174 and Mbar_A2173.
- ATP + Phosphate + Pyruvate -> AMP + H + Phosphoenolpyruvate + Diphosphate in the cytoplasm. Pyruvate phosphate dikinase (EC 2.7.9.1), encoded by Mbar_A1396.
- Phosphoenolpyruvate + UDP-N-acetyl-D-glucosamine -> Phosphate + UDP-N-acetyl-3-O-1-carboxyvinyl-D-glucosamine in the cytoplasm. UDP N acetylglucosamine 1 carboxyvinyltransferase (EC 2.5.1.7), encoded by Mbar_A0022.
- H + Nicotinamide-adenine-dinucleotide-phosphate--reduced + UDP-N-acetyl-3-O-1-carboxyvinyl-D-glucosamine -> Nicotinamide-adenine-dinucleotide-phosphate + UDP-N-acetylmuramate in the cytoplasm. UDP N acetylenolpyruvoylglucosamine reductase (EC 1.3.1.98), encoded by Mbar_A0023.
- 2-Propanol + Nicotinamide-adenine-dinucleotide-phosphate <-> Acetone + H + Nicotinamide-adenine-dinucleotide-phosphate--reduced in the cytoplasm. alcohol dehydrogenase 2 propanol  NADP (EC 1.1.1.80), encoded by Mbar_A0771 or Mbar_A2344.
- Ethanol + Nicotinamide-adenine-dinucleotide-phosphate <-> Acetaldehyde + H + Nicotinamide-adenine-dinucleotide-phosphate--reduced in the cytoplasm. alcohol dehydrogenase ethanol NADP (EC 1.1.1.1, 1.1.1.184, 1.1.1.2), encoded by Mbar_A0771 or Mbar_A2344.
- Acetaldehyde + H2O + Nicotinamide-adenine-dinucleotide -> Acetate + 2 H + Nicotinamide-adenine-dinucleotide--reduced in the cytoplasm. aldehyde dehydrogenase acetaldehyde NAD (EC 1.2.1.3, 1.2.1.5), encoded by Mbar_A2387.
- GDP-4-oxo-L-fucose + H + Nicotinamide-adenine-dinucleotide-phosphate--reduced -> GDP-L-fucose + Nicotinamide-adenine-dinucleotide-phosphate in the cytoplasm. GDP 4 oxo L fucose reductase (EC 1.1.1.271), encoded by Mbar_A0035 or Mbar_A0037.
- D-Glyceraldehyde + H + Nicotinamide-adenine-dinucleotide-phosphate--reduced -> Glycerol + Nicotinamide-adenine-dinucleotide-phosphate in the cytoplasm. Glycerol:NADP+ oxidoreductase (EC 1.1.1.2, 1.1.1.21, 1.1.1.372), encoded by Mbar_A0771 or Mbar_A2344.
- Glycerol + Nicotinamide-adenine-dinucleotide -> Dihydroxyacetone + H + Nicotinamide-adenine-dinucleotide--reduced in the cytoplasm. Glycerol dehydrogenase (EC 1.1.1.6), encoded by Mbar_A1432.
- Formaldehyde + H + Pyruvate -> CO2 + Acetol in the cytoplasm. Hydroxyacetone synthase, encoded by (Mbar_A0218 or Mbar_A0428 or Mbar_A0438 or Mbar_A2541) and Mbar_A0219.
- coenzyme-ferredoxin-420-2-reduced + Methylglyoxal <-> coenzyme-ferredoxin-420-2-oxidized + H + Acetol in the cytoplasm. Acetol oxidation, encoded by Mbar_A0763 or Mbar_A2639 or Mbar_A3350.
- coenzyme-ferredoxin-420-2-reduced + Methylglyoxal <-> coenzyme-ferredoxin-420-2-oxidized + H + L-Lactaldehyde in the cytoplasm. Alcohol dehydrogenase (L-lactaldehyde by F420), no gene assigned.
- L-Fuculose-1-phosphate <-> Dihydroxyacetone-phosphate + L-Lactaldehyde in the cytoplasm. L fuculose 1 phosphate aldolase (EC 4.1.2.17), encoded by Mbar_A1249.
- D-Fructose-1-phosphate <-> Dihydroxyacetone-phosphate + D-Glyceraldehyde in the cytoplasm. D Fructose 1 phosphate D glyceraldehyde 3 phosphate lyase (EC 4.1.2.13), encoded by Mbar_A0753 or Mbar_A0920.
- D-Fructose-1-phosphate + Methylglyoxal <-> 6-deoxy-5-ketofructose-1-phosphate + D-Glyceraldehyde in the cytoplasm. 6 deoxy 5 ketofructose 1 phosphate synthase 3 (from f1p), encoded by Mbar_A0176 or Mbar_A2224.
- D-Fructose-1-6-bisphosphate + Methylglyoxal <-> 6-deoxy-5-ketofructose-1-phosphate + Glyceraldehyde-3-phosphate in the cytoplasm. 6 deoxy 5 ketofructose 1 phosphate synthase 2 (from fdp) (EC 2.2.1.11), encoded by Mbar_A0176 or Mbar_A2224.
- D-Erythrose-4-phosphate + D-Xylulose-5-phosphate <-> D-Fructose-6-phosphate + Glyceraldehyde-3-phosphate in the cytoplasm. transketolase (EC 2.2.1.1), no gene assigned.
- D-Mannose-6-phosphate <-> D-Fructose-6-phosphate in the cytoplasm. mannose 6 phosphate isomerase (EC 5.3.1.8), encoded by Mbar_A3140.
- Arabino-3-hexulose-6-P <-> D-Fructose-6-phosphate in the cytoplasm. Arabino-3-hexulose-6-P Isomerase, encoded by Mbar_A3132.
- Glyceraldehyde-3-phosphate -> Phosphate + Methylglyoxal in the cytoplasm. 6 deoxy 5 ketofructose 1 phosphate synthase 3 (from f1p), encoded by Mbar_A0934.
- Glyceraldehyde-3-phosphate + L-Glutamine + alpha-D-Ribose-5-phosphate -> L-Glutamate + 3 H2O + H + Phosphate + Pyridoxal 5'-phosphate in the cytoplasm. Pyridoxal 5-phosphate synthase (EC 4.3.3.6), encoded by Mbar_A3580 and Mbar_A3581.
- 2 ferredoxin-oxidized-24Fe-4S + D-Glyceraldehyde + H2O -> 2 ferredoxin-reduced-24Fe-4S + R-Glycerate + 3 H in the cytoplasm. glyceraldehyde ferredoxin oxidoreductase, encoded by Mbar_A0696.
- alpha-D-Galactose-1-phosphate + H + UTP <-> Diphosphate + UDPgalactose in the cytoplasm. galactose 1 phosphate uridylyltransferase (EC 2.7.7.10, 2.7.7.64), encoded by Mbar_A0295.
- UDPglucose <-> UDPgalactose in the cytoplasm. UDPglucose 4 epimerase (EC 5.1.3.2), encoded by Mbar_A0021 or Mbar_A0036 or Mbar_A1122.
- ATP + D-Fructose -> ADP + D-Fructose-6-phosphate + H in the cytoplasm. hexokinase D fructoseATP (EC 2.7.1.1, 2.7.1.4), encoded by Mbar_A2838.
- 2 Putrescine -> sym-Homospermidine + Ammonium in the cytoplasm. homospermidine synthase (EC 2.5.1.44), encoded by Mbar_A2685.
- GDP + H + D-Mannose-1-phosphate <-> GDP-D-mannose + Phosphate in the cytoplasm. mannose 1 phosphate guanylyltransferase GDP reversible, encoded by Mbar_A0229 or Mbar_A1937.
- GDP-D-mannose -> GDP-4-dehydro-6-deoxy-D-mannose + H2O in the cytoplasm. GDP D mannose dehydratase (EC 4.2.1.47), encoded by Mbar_A0034.
- GDP-4-dehydro-6-deoxy-D-mannose -> GDP-4-oxo-L-fucose in the cytoplasm. GDP 4 dehydro 6 deoxy D mannose epimerase (EC 5), encoded by Mbar_A0037 or Mbar_A0035.
- 2-Phosphoglycolate + H2O -> Glycolate + Phosphate in the cytoplasm. Phosphoglycolate phosphatase (EC 3.1.3.18), encoded by Mbar_A2726 or Mbar_A2894.
- D-Mannose-1-phosphate <-> D-Mannose-6-phosphate in the cytoplasm. phosphomannomutase (EC 5.4.2.8), encoded by Mbar_A0721 or Mbar_A2225.
- H2O + Diphosphate -> H + 2 Phosphate in the cytoplasm. inorganic diphosphatase (EC 3.6.1.1), encoded by Mbar_A1481 or Mbar_A3712.
- ADP + Propanoyl-phosphate <-> ATP + Propionate-n-C30 in the cytoplasm. Propionate kinase (EC 2.7.2.15), encoded by Mbar_A1820.
- ATP + D-Ribose -> ADP + H + alpha-D-Ribose-5-phosphate in the cytoplasm. ribokinase (EC 2.7.1.15), encoded by Mbar_A2903.
- CO2 + H2O + D-Ribulose-1-5-bisphosphate -> 2 3-Phospho-D-glycerate + 2 H in the cytoplasm. ribulose bisphosphate carboxylase (EC 4.1.1.39), encoded by Mbar_A0902.
- GTP + H + D-Mannose-1-phosphate -> GDP-D-mannose + Diphosphate in the cytoplasm. GTP:alpha-D-mannose-1-phosphate guanylyltransferase (EC 2.7.7.13), encoded by Mbar_A0229 or Mbar_A1937.
- CTP + Riboflavin <-> CDP + FMN + H in the cytoplasm. CTP:riboflavin 5'-phosphotransferase, encoded by Mbar_A1523.
- H2O + 1D-myo-Inositol 3-phosphate -> myo-Inositol + Phosphate in the cytoplasm. myo-inositol 3-phosphatase (EC 3.1.3.25), encoded by Mbar_A2190.
- myo-Inositol + Nicotinamide-adenine-dinucleotide -> 2-Inosose + H + Nicotinamide-adenine-dinucleotide--reduced in the cytoplasm. inositol 2 dehydrogenase (EC 1.1.1.18), encoded by Mbar_A1138.
- D-Fructose-1-6-bisphosphate + H2O -> D-Fructose-1-phosphate + Phosphate in the cytoplasm. Fructose 1 phosphate synthase, no gene assigned.
- Formaldehyde + D-Ribulose-5-phosphate <-> Arabino-3-hexulose-6-P in the cytoplasm. Ribulose-5-P Synthetase, encoded by Mbar_A0935.
- H2O + ADPribose -> AMP + 2 H + alpha-D-Ribose-5-phosphate in the cytoplasm. ADPribose hydrolase (EC 3.6.1.13), encoded by Mbar_A0887.
- D-Glucose-1-phosphate + H + UTP -> Diphosphate + UDPglucose in the cytoplasm. UTP glucose 1 phosphate uridylyltransferase irreversible (EC 2.7.7.64, 2.7.7.9), encoded by Mbar_A1121 or Mbar_A2905.
- UDPglucose -> Glycogen + H + UDP in the cytoplasm. glycogen synthase UDPGlc, encoded by Mbar_A0296.
- Glycogen + H2O -> D-Glucose in the cytoplasm. glucan 1 4 alpha glucosidase, encoded by Mbar_A0540 or Mbar_A1916.
- Glycogen + Phosphate -> D-Glucose-1-phosphate in the cytoplasm. glycogen phosphorylase, encoded by Mbar_A1369 or Mbar_A3653 or Mbar_A3640 or Mbar_A2997.
- D-Glucose-1-phosphate <-> D-Glucose-6-phosphate in the cytoplasm. phosphoglucomutase (EC 5.4.2.2, 5.4.2.5, 5.4.2.8), encoded by Mbar_A0192 or Mbar_A0742 or Mbar_A2021.